Ortholog: somatostatin
KEGG ortholog K05237
Symbol: SST

[Pathways]
  cAMP signaling pathway (map04024)
  Neuroactive ligand-receptor interaction (map04080)
  Hormone signaling (map04081)
  map04900 (map04900)
  Growth hormone synthesis, secretion and action (map04935)
  Gastric acid secretion (map04971)

[Functional classification]
  KEGG Orthology (KO) > Brite Hierarchies > Protein families: signaling and cellular processes > Cytokines and neuropeptides
  Cytokines and neuropeptides > Neuropeptides > GPCR binding

[Genes in model organisms]
  Homo sapiens (human): SST
  Mus musculus (house mouse): Sst
  Rattus norvegicus (rat): Sst
  Danio rerio (zebrafish): sst1.1, sst1.2, sst5

[References]
  Barnett P. Somatostatin and somatostatin receptor physiology. Endocrine 20:255-64 (2003) doi:10.1385/ENDO:20:3:255
  Shen LP et al. Human somatostatin I: sequence of the cDNA. Proc Natl Acad Sci U S A 79:4575-9 (1982) PMID:6126875
